Organism: Mus musculus
Source: MetaMarkers
Tissue: bone marrow

Top markers by recurrence across datasets (200):
Fcrla, Ly6d, Vpreb3, Cd79a, Spib, Pou2af1, Pax5, Chchd10, Cnp, Serinc3, Btg1, Cd79b, Cd37, Pafah1b3, H3f3b, Ptprcap, Arl5c, Serp1, Unc93b1, Atp1b1, Bach2, Calm1, Jund, Rac2, Btg2,
Ptp4a3, Tcf3, Akap12, Ypel3, Klf2, Rapgefl1, Rgs2, Tnfrsf13c, Syvn1, Myl4, Cd72, Cd24a, Tram1, Cd19, Actb, Tmsb10, H2-K1, Dbnl, Blnk, Dok3, Rab8a, Irag2, Map3k1, Tmsb4x, Coro1a,
Bcl7a, Pgls, Tifa, Ctss, Txndc11, Srp14, Sec63, Hvcn1, Klhl6, Cecr2, Gmip, Fgd3, Lyn, Rnf157, Limd2, Zfp579, Akap10, Fam3c, Mlxip, Ucp2, Jun, Ssh1, Csk, Sox4, Itpkb,
Samd9l, Prelid1, Fam53b, Snn, Crk, Hbp1, Ube2b, Anapc7, Cd84, Cib1, Edc4, Zeb2, Septin11, Iws1, Rnf114, Irf3, Ly86, Elof1, Osbpl9, Pmm2, Tpt1, Rhoh, Raf1, Ifi209, Sharpin,
Snx12, Cd38, Stambpl1, Tubb2b, Tomm34, Slamf6, Apobec1, Ptcd2, Bst1, Vrk3, Tbc1d10b, Rsph1, Cplx2, Siglecg, Arf1, Ptpra, Blvrb, Myl6, Cd2, Stat1, Cetn2, Jakmip1, Cdk13, Dpp4, Birc3,
Ikzf3, Ppan, Sin3a, Gabpb2, Hdac5, Safb2, Grk2, Gas7, Arpc5, Cerk, Ccr7, Plekhj1, Actg1, S100a13, Ehd4, Tmem108, St6gal1, Mylip, Scd1, Hcls1, Sirt2, Foxp1, Ddx42, Fam43a, Ier2,
Vbp1, Gadd45gip1, Tmem165, Gnas, Il7r, Dctn3, Trim11, Pkig, Foxo1, Sorcs2, Pdhb, Tmem132e, Mkln1, Grcc10, Evl, Rsrc2, Nfkbie, Plekho1, Ddah2, Slc25a35, Rbm25, Lbh, Tsc22d4, Lgmn, Cyfip2,
Epsti1, Tmem177, Pim2, Cox6b1, Pgm2l1, Ccnj, Tsc22d3, Mrps26, Ykt6, Slc24a5, Me3, Sorbs2, Zfp658, Cxxc1, Cd74, L3mbtl3, Zkscan14, Zfp597, Arhgap17, Clec2d, Rnase6, Tmem71, Zfyve16, Rell1, Amn1

Cell type: pro-B cell
